Ortholog: secreted effector protein SseF
KEGG ortholog K15350
Symbol: sseF

[Pathways]
Salmonella infection (map05132)

[References]
Muller P et al. Functional dissection of SseF, a membrane-integral effector protein of intracellular Salmonella enterica. PLoS One 7:e35004 (2012) doi:10.1371/journal.pone.0035004
Abrahams GL et al. Functional dissection of SseF, a type III effector protein involved in positioning the salmonella-containing vacuole. Traffic 7:950-65 (2006) doi:10.1111/j.1600-0854.2006.00454.x
